Organism: Brachyspira hyodysenteriae (strain ATCC 49526 / WA1)

Sub-pathway: L-histidine from 5-phospho-alpha-D-ribose 1-diphosphate
Step 1 of 9: ATP phosphoribosyltransferase, gene hisG (BHWA1_02329), UniProt C0QWY0, EC 2.4.2.17
  1-(5-phospho-beta-D-ribosyl)-ATP + diphosphate = 5-phospho-alpha-D-ribose 1-diphosphate + ATP [RHEA:18473]
  Location: Cytoplasm
  Evidence for the pathway: by sequence model
Step 4 of 9: 1-(5-phosphoribosyl)-5-[(5-phosphoribosylamino)methylideneamino] imidazole-4-carboxamide isomerase, gene hisA (BHWA1_02263), UniProt C0QWR6, EC 5.3.1.16
  1-(5-phospho-beta-D-ribosyl)-5-[(5-phospho-beta-D-ribosylamino)methylideneamino]imidazole-4-carboxamide = 5-[(5-phospho-1-deoxy-D-ribulos-1-ylimino)methylamino]-1-(5-phospho-beta-D-ribosyl)imidazole-4-carboxamide [RHEA:15469]
  Location: Cytoplasm
  Evidence for the pathway: by sequence model
Step 7 of 9: Histidinol-phosphate aminotransferase, gene hisC (BHWA1_01658), UniProt C0R1Z0, EC 2.6.1.9
  L-histidinol phosphate + 2-oxoglutarate = 3-(imidazol-4-yl)-2-oxopropyl phosphate + L-glutamate [RHEA:23744]
  Cofactors: pyridoxal 5'-phosphate
  Evidence for the pathway: by sequence model

Pathway: L-histidine biosynthesis (amino-acid biosynthesis) in Brachyspira hyodysenteriae (strain ATCC 49526 / WA1).
